SARS1 (Homo sapiens): relations recorded in HumanCyc
These relations were computed from reaction records, so a cited paper may support only one of the underlying steps.

SARS1 catalyses a step that follows the step catalysed by CBS [PMID 19531479]; PSPH [PMID 7540217, 8890909, 9188776, 9431993, 9637248, 12213811]; PTDSS2 [PMID 19014349]; SHMT1 [PMID 8505317]; SHMT2 [PMID 8999870]; SLC1A4; SLC38A5; SLC6A18 [PMID 19478081]; VPS29 [PMID 16737443].
SARS1 catalyses a step that precedes the step catalysed by AK1; AK2 [PMID 5484814, 6182143, 7540217, 8890909, 9431993, 9637248]; AK3; AK4; AK5 [PMID 10215863]; AK7; AK8; AMPD1 [PMID 1429593, 7540217, 8890909, 9431993, 9637248, 9857047]; AMPD2 [PMID 1429593, 7540217, 7646062, 8890909, 9431993, 9637248 and 2 more]; AMPD3 [PMID 1429593, 7540217, 8890909, 9431993, 9637248, 9857047]; NT5C1A [PMID 8967393, 11133996]; NT5C1B [PMID 7540217, 8890909, 9431993, 9637248, 11690631, 12750059]; NT5C2; NT5C3A; NT5E.